Candidate Homo sapiens genes, from OCR of the figure and alias matching: GNE, NPL, NANS, NANP, CMAS, STS, SLC35A1, NEU2, SLC17A5, NEU1, NEU4, NEU3, GAL

Paper: PMC12580913
Pathway figure: Investigating the utilization mechanism and kinetics of sialic acid mimetics in mammalian cell lines
